OptFlux repository model iCA1273: Exchange
Organism: an organism that the file does not name
1 reaction.

reaction | equation | compartment | EC | gene rule | PMID
E coli biomass objective function iCA1273 core with 5981 GAM estimate | 0.000223 10 Formyltetrahydrofolate [cytosol] + 0.000223 2 Octaprenyl 6 hydroxyphenol [cytosol] + 0.5137 L Alanine [cytosol] + 0.000223 S Adenosyl L methionine [cytosol] + 0.2958 L Arginine [cytosol] + 0.2411 L Asparagine [cytosol] + 0.2411 L Aspartate [cytosol] + 59.984 ATP [cytosol] + 0.004737 Calcium [cytosol] + 0.004737 Chloride [cytosol] + 0.000576 CoA [cytosol] + 0.003158 Co2+ [cytosol] + 0.1335 CTP [cytosol] + 0.003158 Cu2+ [cytosol] + 0.09158 L Cysteine [cytosol] + 0.02617 dATP [cytosol] + 0.02702 dCTP [cytosol] + 0.02702 dGTP [cytosol] + 0.02617 dTTP [cytosol] + 0.000223 FAD [cytosol] + 0.007106 Fe2+ [cytosol] + 0.007106 Fe3+ [cytosol] + 0.2632 L Glutamine [cytosol] + 0.2632 L Glutamate [cytosol] + 0.6126 Glycine [cytosol] + 0.2151 GTP [cytosol] + 54.462 H2O [cytosol] + 0.09474 L Histidine [cytosol] + 0.2905 L Isoleucine [cytosol] + 0.1776 potassium [cytosol] + 0.01945 2 3 2'3' Tetrakis beta hydroxymyristoyl D glucosaminyl 1 6 beta D glucosamine 1 4' bisphosphate (lipidA_core_e) [periplasm] + 0.4505 L Leucine [cytosol] + 0.3432 L Lysine [cytosol] + 0.1537 L Methionine [cytosol] + 0.007895 magnesium [cytosol] + 0.000223 5 10 Methylenetetrahydrofolate [cytosol] + 0.003158 Mn2+ [cytosol] + 0.003158 Molybdate [cytosol] + 0.01389 two disacharide linked murein units pentapeptide crosslinked tetrapeptide A2pm >D ala middle of chain [periplasm] + 0.001831 NAD+ [cytosol] + 0.000447 NADP+ [cytosol] + 0.011843 Ammonium [cytosol] + 0.02233 phosphatidylethanolamine dihexadecanoyl n C16 0 [cytosol] + 0.04148 phosphatidylethanolamine dihexadecanoyl n C16 0 [periplasm] + 0.02632 phosphatidylethanolamine dihexadec 9enoyl n C16 1 [cytosol] + 0.04889 phosphatidylethanolamine dihexadec 9enoyl n C16 1 [periplasm] + 0.1759 L Phenylalanine [cytosol] + 0.000223 Protoheme [cytosol] + 0.2211 L Proline [cytosol] + 0.000223 Pyridoxal 5' phosphate [cytosol] + 0.000223 Riboflavin [cytosol] + 0.2158 L Serine [cytosol] + 0.000223 Siroheme [cytosol] + 0.003948 Sulfate [cytosol] + 0.000223 5 6 7 8 Tetrahydrofolate [cytosol] + 0.000223 Thiamine diphosphate [cytosol] + 0.2537 L Threonine [cytosol] + 0.05684 L Tryptophan [cytosol] + 0.1379 L Tyrosine [cytosol] + 5.5e-05 Undecaprenyl diphosphate [cytosol] + 0.1441 UTP [cytosol] + 0.4232 L Valine [cytosol] + 0.003158 Zinc [cytosol] => 59.81 ADP [cytosol] + 59.81 H+ [cytosol] + 59.806 Phosphate [cytosol] + 0.7739 Diphosphate [cytosol] | several | - | - | -